# Cyclothiazide Action Pathway (SMP0000103, PW000333)

Organism: Homo sapiens
Category: Metabolite Pathway / Drug Action

## Summary
Cyclothiazide (also known as Anhydron or Acquirel) is an organic compound that used for diuretic. It can inhibit the solute carrier family 12 member 3 (also known as sodium-chloride symporter) in the nephron to prevent water reabsorption. Solute carrier family 12 member 3 is also used for sodium reabsorption that count for 5% of total amount. Solute carrier family 12 member 3 transports chloride and sodium from lumen to epithelial cell, and sodium/potassium ATPases facilitate the export of sodium to basolateral interstitium to provide sodium gradient that will increase the osmolarity in interstitium, which lead to establishment of osmotic gradient for water reabsorption.

## Proteins
Sodium/potassium-transporting ATPase subunit alpha-3 (ATP1A3, P13637); Solute carrier family 22 member 2 (SLC22A2, O15244); ATPase, (Na+)/K+ transporting, beta 4 polypeptide (B7ZKV8); Chloride channel protein ClC-Ka (CLCNKA, P51800); Sodium/potassium-transporting ATPase subunit gamma (FXYD2, P54710); Large neutral amino acids transporter small subunit 2 (SLC7A8, Q9UHI5); Sodium/potassium-transporting ATPase subunit beta-3 (ATP1B3, P54709); Solute carrier family 12 member 6 (SLC12A6, Q9UHW9); Sodium- and chloride-dependent transporter XTRP3 (SLC6A20, Q9NP91); Solute carrier family 22 member 6 (SLC22A6, Q4U2R8); 4F2 cell-surface antigen heavy chain (SLC3A2, P08195); Y+L amino acid transporter 1 (SLC7A7, Q9UM01); Y+L amino acid transporter 2 (SLC7A6, Q92536); Sodium/potassium-transporting ATPase subunit beta-1 (ATP1B1, P05026); Amiloride-sensitive sodium channel subunit delta (SCNN1D, P51172); Solute carrier family 12 member 3 (SLC12A3, P55017); Amiloride-sensitive sodium channel subunit beta (SCNN1B, P51168); Sodium/potassium-transporting ATPase subunit beta-2 (ATP1B2, P14415); Excitatory amino acid transporter 3 (SLC1A1, P43005); Sodium/potassium-transporting ATPase subunit alpha-4 (ATP1A4, Q13733); Urea transporter 2 (SLC14A2, Q15849); Sodium/potassium-transporting ATPase subunit alpha-1 (ATP1A1, P05023); Sodium-coupled neutral amino acid transporter 4 (SLC38A4, Q969I6); Amiloride-sensitive sodium channel subunit alpha (SCNN1A, P37088); B(0,+)-type amino acid transporter 1 (SLC7A9, P82251); Neutral and basic amino acid transport protein rBAT (SLC3A1, Q07837); Large neutral amino acids transporter small subunit 1 (SLC7A5, Q01650); Mineralocorticoid receptor (NR3C2, P08235); Amiloride-sensitive sodium channel subunit gamma (SCNN1G, P51170); Sodium/potassium-transporting ATPase subunit alpha-2 (ATP1A2, P50993); Solute carrier family 12 member 1 (SLC12A1, Q13621)

## Metabolites
Aldosterone; Chloride ion; Cyclothiazide; Hydrogen carbonate; Imino acids; L-Amino acid; L-Cysteine; Large Neutral Amino Acids; Organic Anion; Organic Cation; Potassium; Sodium; Urea

## Steps
1. Transport: L-Cysteine [Extracellular Space] => L-Cysteine [Cytosol]; transporter: Neutral and basic amino acid transport protein rBAT/B(0,+)-type amino acid transporter 1 (SLC3A1, SLC7A9)
2. Transport: Organic Anion [Cytosol] => Organic Anion [Extracellular Space]; transporter: Solute carrier family 22 member 6 (SLC22A6)
3. Transport: Chloride ion [Cytosol] + Potassium [Cytosol] => Chloride ion [Extracellular Space] + Potassium [Extracellular Space]; transporter: Solute carrier family 12 member 6 (SLC12A6)
4. Transport: Sodium [Extracellular Space] + 2 Chloride ion [Extracellular Space] + Potassium [Extracellular Space] => 2 Chloride ion [Cytosol] + Potassium [Cytosol] + Sodium [Cytosol]; transporter: Solute carrier family 12 member 1 (SLC12A1)
5. Transport: Sodium [Extracellular Space] + Chloride ion [Extracellular Space] => Chloride ion [Cytosol] + Sodium [Cytosol]; transporter: Solute carrier family 12 member 3 (SLC12A3)
6. Transport: Chloride ion [Cytosol] => Chloride ion [Extracellular Space]; transporter: Chloride channel protein ClC-Ka (CLCNKA)
7. Transport: Imino acids [Extracellular Space] + Sodium [Extracellular Space] + Chloride ion [Extracellular Space] => Imino acids [Cytosol] + Chloride ion [Cytosol] + Sodium [Cytosol]; transporter: Sodium- and chloride-dependent transporter XTRP3 (SLC6A20)
8. Transport: 3 Sodium [Cytosol] + 2 Potassium [Extracellular Space] => 3 Sodium [Extracellular Space] + 2 Potassium [Cytosol]; transporter: Sodium/potassium ATPase (ATP1B2, ATP1A1, ATP1B1, FXYD2, ATP1A4, ATP1A2, ATP1B3, ATP1A3)
9. Transport: Organic Cation [Cytosol] => Organic Cation [Extracellular Space]; transporter: Solute carrier family 22 member 2 (SLC22A2)
10. Transport: Sodium [Extracellular Space] => Sodium [Cytosol]; transporter: Epithelial Sodium Channel (SCNN1G, SCNN1D, SCNN1B, SCNN1A)
11. Transport: Cyclothiazide [Cytosol] => Cyclothiazide [Extracellular Space]; transporter: Solute carrier family 22 member 6 (SLC22A6)
12. Transport: Large Neutral Amino Acids [Cytosol] => Large Neutral Amino Acids [Extracellular Space]; transporter: SLC3A2/4F2hc Large neutral amino acids transporter small subunit 1 (SLC7A5, SLC3A2), SLC3A2/4F2hc Large neutral amino acids transporter small subunit 2 (SLC7A8, SLC3A2)
13. Transport: Sodium [Extracellular Space] + L-Amino acid [Extracellular Space] => L-Amino acid [Cytosol] + Sodium [Cytosol]; transporter: Excitatory amino acid transporter 3 (SLC1A1)
14. Transport: L-Amino acid [Cytosol] + Sodium [Cytosol] => Sodium [Extracellular Space] + L-Amino acid [Extracellular Space]; transporter: Sodium-coupled neutral amino acid transporter 4 (SLC38A4)
15. Transport: L-Amino acid [Cytosol] + Sodium [Cytosol] => Sodium [Extracellular Space] + L-Amino acid [Extracellular Space]; transporter: SLC3A2/4F2hc Y+L amino acid transporter 2 (SLC3A2, SLC7A6), SLC3A2/4F2hc Y+L amino acid transporter 1 (SLC7A7, SLC3A2)
16. Transport: Hydrogen carbonate [Extracellular Space] => Hydrogen carbonate [Cytosol]
17. Transport: Hydrogen carbonate [Cytosol] => Hydrogen carbonate [Extracellular Space]
18. Transport: Urea [Cytosol] => Urea [Extracellular Space]; transporter: Urea transporter 2 (SLC14A2)
19. Transport: Urea [Extracellular Space] => Urea [Cytosol]; transporter: Urea transporter 2 (SLC14A2)

## Regulation
Inhibition (-): Solute carrier family 12 member 3 (SLC12A3) [Cell Membrane]; Cyclothiazide inhibition of Solute carrier family 12 member 3; Cyclothiazide [Extracellular Space]

## Linked pathways
Cyclothiazide inhibition of Solute carrier family 12 member 3; Transcription/Translation (SMP0000019) via Epithelial Sodium Channel, Sodium/potassium ATPase, Active Mineralocorticoid receptor (Homo sapiens)_Aldosterone

## References
PMID 10653443, PMID 1092541, PMID 8812482, PMID 12112667, PMID 8528245, PMID 15644426, PMID 17502342, PMID 15914676, PMID 2430951, PMID 7536695, PMID 14702039, PMID 12953268, PMID 12539047, PMID 15174025